perfluorooctanesulfonamide
Rattus norvegicus, Comparative Toxicogenomics Database, MeSH C063900

Interactions in context:
- [perfluorooctanesulfonamide results in increased activity of PPARA protein] which results in increased expression of ACAA1A mRNA (PMID 15071170)
- [perfluorooctanesulfonamide results in increased activity of PPARA protein] which results in increased expression of ACAA1A protein (PMID 15071170)
- [perfluorooctanesulfonamide results in increased activity of PPARA protein] which results in increased expression of EHHADH mRNA (PMID 15071170)
